FOXP1-IT1 (Homo sapiens): relations recorded in Comparative Toxicogenomics Database

FOXP1-IT1 is affected by Lactic Acid [PMID 30851411]; valproic acid [PMID 25979313].